Organism: Homo sapiens
Source: scConnect, family

Members (10):
1. FURIN, MBTPS1, PCSK1, PCSK2, PCSK4, PCSK5, PCSK6, PCSK7, PCSK9, TPP2

Category: S8: Subtilisin